Curated chemical-gene interactions, Comparative Toxicogenomics Database
Organism: Mus musculus

The compound results in increased phosphorylation of protein:
- Akt1 (PMID 15578100)

The compound affects the localization of protein:
- Bax (PMID 15578100)

Interactions in context:
- EGFR affects the reaction [the compound results in increased phosphorylation of AKT1 protein] (PMID 15578100)
- BAX results in increased susceptibility to the compound (PMID 15578100)

Effects on cell and tissue processes:
- the compound results in decreased apoptotic process, in Intestine, Small, Cells (PMID 15578100)
- the compound results in decreased apoptotic process, in HCT116 Cells (PMID 15578100)
- BAX mutant form inhibits the reaction [the compound results in decreased apoptotic process], in Intestine, Small, Cells (PMID 15578100)
- BAX mutant form inhibits the reaction [the compound results in decreased apoptotic process], in HCT116 Cells (PMID 15578100)

Compound: 16,16-Dimethylprostaglandin E2 (MeSH D015064)
